NeuAc-nLc4-Cer
KEGG glycan G02896
Also called: (Gal)2 (Glc)1 (GlcNAc)1 (Neu5Ac)1 (Cer)1

Properties:
Mass: 980.9 (Cer)
Composition: (Gal)2 (Glc)1 (GlcNAc)1 (Neu5Ac)1 (Cer)1

Cross-references:
CCSD
GlyTouCan: G99580PT
JCGGDB: JCGG-STR006306
